Organism: Homo sapiens
Source: CellPhoneDB, receptor class

Members (5):
- IFNAR1, IFNAR2, IFNGR1, IFNGR2, IFNLR1

Category: interferon_receptor